Candidate Homo sapiens genes, from OCR of the figure and alias matching: GAPDH, UGP2, UGDH, NACA, SOD2, CAT, PRX

Caption: Heatmap of the pathway of glycolysis, antioxidant enzymes, and ascorbate–glutathione cycle. Pathways were constructed based on the KEGG pathway and references. The four treatments are CK, Na, Ca, and Na_Ca from left to right. The squares indicate the average expression of the genes corresponding to the key enzymes in the biosynthetic pathway under the four treatments, where orange indicates up-regulation and green indicates down-regulation
Paper: Exogenous Calcium Alleviates Oxidative Stress Caused by Salt Stress in Peanut Seedling Roots by Regulating the Antioxidant Enzyme System and Flavonoid Biosynthesis. Yan Gao, et al. Antioxidants (Basel). 2024 Feb;13(2). PMC10886236, F4
Pathway figure: Heatmap of the pathway of glycolysis, antioxidant enzymes, and ascorbate–glutathione cycle
